MNXR158777: Steryl-Ester Acylhydrolase

Reaction: Cholesterol-Ester-13-Octade + H2O = cholesterol + (13Z)-octadecenoic acid
Not balanced or not checked.
Compounds:
- Cholesterol-Ester-13-Octade (MNXM1092243; biggM:M01464)
- H2O (WATER; mnx:WATER), H2O, charge 0, SMILES [H]O[H]
- cholesterol (MNXM726122; chebi:16113), C27H46O, charge 0, SMILES CC(C)CCC[C@@H](C)[C@H]1CC[C@H]2[C@@H]3CC=C4C[C@@H](O)CC[C@]4(C)[C@H]3CC[C@]12C
- (13Z)-octadecenoic acid (MNXM733574; chebi:82617), C18H34O2, charge 0, SMILES CCCC/C=C\CCCCCCCCCCCC(=O)O

The same reaction in each source database:
- BiGG HMR_3698 (Steryl-Ester Acylhydrolase): H+ + Chsterol c + 13Z-Octadecenoic Acid = H2O H2O + Cholesterol-Ester-13-Octade
